Curated chemical-gene interactions, Comparative Toxicogenomics Database
Organism: Rattus norvegicus

Effects on cell and tissue processes:
- [the compound results in increased pH reduction] which results in increased negative regulation of heart rate, in Heart (PMID 29069465)
- the compound results in increased pH reduction, in Heart (PMID 29069465)

Compound: glycolic acid (MeSH C031149)
